Organism: Escherichia coli O127:H6 (strain E2348/69 / EPEC)

Member: Thymidylate synthase, gene thyA (E2348C_3096), UniProt B7UHP4, EC 2.1.1.45
  dUMP + (6R)-5,10-methylene-5,6,7,8-tetrahydrofolate = 7,8-dihydrofolate + dTMP [RHEA:12104]
  Location: Cytoplasm
  Function: Catalyzes the reductive methylation of 2'-deoxyuridine-5'-monophosphate (dUMP) to 2'-deoxythymidine-5'-monophosphate (dTMP) while utilizing 5,10-methylenetetrahydrofolate (mTHF) as the methyl donor and reductant in the reaction, yielding dihydrofolate (DHF) as a by-product. This enzymatic reaction provides an intracellular de novo source of dTMP, an essential precursor for DNA biosynthesis.
  Evidence for the pathway: by sequence model

Pathway: dTTP biosynthesis (pyrimidine metabolism) in Escherichia coli O127:H6 (strain E2348/69 / EPEC).
